Expression of the Beta-glucosidase gene PgBglu-1 underpins natural resistance of white spruce against spruce budworm
Expression of the β-glucosidase gene Pgβglu-1 underpins natural resistance of white spruce against spruce budworm. Melissa H Mageroy, et al. Plant J. 2015 Jan;81(1):68-80. PMC4404995, F8

Schematic of a proposed biosynthetic pathway for the hydroxylacetophenones piceol and pungenol and their respective glucosides picein and pugenin.The proposed biosynthesis of piceol and pungenol involves, respectively, coumaroyl-CoA or caffeolyl CoA as precursors (1) (Negrel and Javelle, ). This is followed by glucosylation (2) to produce the glucosides picein and pungenin which are found in resistant and non-resistant trees. Deglucosylation by PgβGLU-1 releases the aglycons in resistant trees. The schematic does not account for different compartments, membranes or different cell types potentially involved in the formation, transport and accumulation of the glucosides and release of aglycons.
